L-asparagine biosynthesis in Streptococcus pneumoniae serotype 19F (strain G54)

Class: Amino-acid biosynthesis

Sub-pathway: L-asparagine from L-aspartate (ammonia route)
Step 1 of 1: Aspartate--ammonia ligase, gene asnA (SPG_1872), UniProt B5E2G2, EC 6.3.1.1
  L-aspartate + NH4(+) + ATP = L-asparagine + AMP + diphosphate + H(+) [RHEA:11372]
  Location: Cytoplasm
  Evidence for the pathway: by sequence model
